MNXR164308: reaction in the MetaNetX namespace

Reaction: UDP + H(+) + a 3-O-[alpha-Xyl-(1->3)-beta-GlcA(1->4)-beta-Xyl-(1->4)-(Rbo5P)2-3-betaGalNAc-(1->3)-betaGlucNAc-(1->4)-(P6)-O-alphaMan]-Ser/Thr-[protein] = UDP-alpha-D-xylose + a 3-O-[beta-GlcA(1->4)-beta-Xyl-(1->4)-(Rbo5P)2-3-betaGalNAc-(1->3)-betaGlucNAc-(1->4)-(P6)-O-alphaMan]-Ser/Thr-[protein]
Mass and charge balanced.
Compounds:
- UDP (MNXM1102128; chebi:58223), C9H11N2O12P2, charge -3, SMILES O=C1C=CN([C@@H]2O[C@H](COP(=O)([O-])OP(=O)([O-])[O-])[C@@H](O)[C@H]2O)C(=O)N1
- H(+) (MNXM1; mnx:PROTON), H, charge 1, SMILES [H+]
- a 3-O-[alpha-Xyl-(1->3)-beta-GlcA(1->4)-beta-Xyl-(1->4)-(Rbo5P)2-3-betaGalNAc-(1->3)-betaGlucNAc-(1->4)-(P6)-O-alphaMan]-Ser/Thr-[protein] (MNXM744079; metacycM:XylGlcAXylRbo5Px2GalNAcGlucNAcMan6PR), C51H82N3O48P3*3, charge -5, SMILES [*]N[C@H](C([*])=O)[C@H]([*])O[C@H]1O[C@H](COP(=O)([O-])[O-])[C@@H](O[C@@H]2O[C@H](CO)[C@@H](O)[C@H](O[C@@H]3O[C@H](CO)[C@H](O)[C@H](OP(=O)([O-])OC[C@@H](O)[C@@H](O)[C@@H](O)COP(=O)([O-])OC[C@@H](O[C@@H]4OC[C@@H](O[C@@H]5O[C@H](C(=O)[O-])[C@@H](O)[C@H](O[C@H]6OC[C@@H](O)[C@H](O)[C@H]6O)[C@H]5O)[C@H](O)[C@H]4O)[C@@H](O)[C@@H](O)CO)[C@H]3NC(C)=O)[C@H]2NC(C)=O)[C@H](O)[C@@H]1O
- UDP-alpha-D-xylose (MNXM1363954; chebi:57632), C14H20N2O16P2, charge -2, SMILES O=C1C=CN([C@@H]2O[C@H](COP(=O)([O-])OP(=O)([O-])O[C@H]3OC[C@@H](O)[C@H](O)[C@H]3O)[C@@H](O)[C@H]2O)C(=O)N1
- a 3-O-[beta-GlcA(1->4)-beta-Xyl-(1->4)-(Rbo5P)2-3-betaGalNAc-(1->3)-betaGlucNAc-(1->4)-(P6)-O-alphaMan]-Ser/Thr-[protein] (MNXM743893; metacycM:GlcA-Xyl-Rbo5Px2-GalNAc-GlucNAc-Man6P-R), C46H74N3O44P3*3, charge -5, SMILES [*]N[C@H](C([*])=O)[C@H]([*])O[C@H]1O[C@H](COP(=O)([O-])[O-])[C@@H](O[C@@H]2O[C@H](CO)[C@@H](O)[C@H](O[C@@H]3O[C@H](CO)[C@H](O)[C@H](OP(=O)([O-])OC[C@@H](O)[C@@H](O)[C@@H](O)COP(=O)([O-])OC[C@@H](O[C@@H]4OC[C@@H](O[C@@H]5O[C@H](C(=O)[O-])[C@@H](O)[C@H](O)[C@H]5O)[C@H](O)[C@H]4O)[C@@H](O)[C@@H](O)CO)[C@H]3NC(C)=O)[C@H]2NC(C)=O)[C@H](O)[C@@H]1O
EC numbers: 2.4.2

The same reaction in each source database:
- MetaCyc RXN-19404: UDP-alpha-D-xylose + a 3-O-[beta-GlcA(1->4)-beta-Xyl-(1->4)-(Rbo5P)2-3-betaGalNAc-(1->3)-betaGlucNAc-(1->4)-(P6)-O-alphaMan]-Ser/Thr-[protein] => UDP + a 3-O-[alpha-Xyl-(1->3)-beta-GlcA(1->4)-beta-Xyl-(1->4)-(Rbo5P)2-3-betaGalNAc-(1->3)-betaGlucNAc-(1->4)-(P6)-O-alphaMan]-Ser/Thr-[protein] + H+
